One subsystem of Richards2016 - Genome-scale metabolic reconstruction of Methanococcus maripaludis (iMR539) (BioModels BIOMD0000001099), a genome-scale metabolic model of Methanococcus maripaludis: 1 reaction and 1 gene.

reaction | equation | compartment | EC | gene rule | PMID
UDPglucose:NAD+ oxidoreductase | H2O + 2 NAD + UDP-glucose <-> 3 H+ + 2 NADH + UDPglucuronate | cytosol | 1.1.1.22 | MMP0706 | -

Subsystem: Teichuronic Acid Biosynthesis